Pathway figure: Modulations in AMPK activity, glucose transport, and Δψm in response to the energetic stress created by transient glutamate excitation
Paper: Regulation of Glucose Transporter 3 Surface Expression by the AMP-Activated Protein Kinase Mediates Tolerance to Glutamate Excitation in Neurons. Petronela Weisová, et al. J Neurosci. 2009 Mar 4;29(9):2997-3008. PMC6666202, Figure 8
Text mining of the figure suggests these Homo sapiens genes: PRKAG3, PRKAA1, PRKAA2, PRKAG2, PRKAB2, PRKAG1, CAMKK2, PRKAB1, CA2, SLC2A1, SLC2A3

Caption: Modulations in AMPK activity, glucose transport, and Δψm in response to the energetic stress created by transient glutamate excitation. NMDA receptor activation induces a rapid influx of Na+ and Ca2+ ions. The removal of these ions by membrane ATPases rapidly decrease cellular ATP levels altering the AMP:ATP ratio significantly. This alteration in the AMP:ATP ratio and to a minor degree CAMKK activation lead to a rapid activation of AMPK. The activation of AMPK signaling pathway facilitates the translocation of GLUT3 to the plasma membrane, increasing glucose uptake and its metabolism resulting in an increase in Δψm and ATP production. The ability of neurons to recover an energetic equilibrium (ATP levels) appears to determine whether they will tolerate the excitotoxic event.
